Text mining of the figure suggests these Homo sapiens genes: ELK1, ANO1, FGF2, BAX, PCNA, SPHK1, EGR1, DUSP1, PAH, PFKFB3, PTEN, BMPR2, BMP4, MTOR, SMAD5, SMAD1, METTL3

Caption: MAPK and PI3K/Akt signaling pathways in PH. a MAPK signaling pathway and targeted therapy in PH. MAPK pathway is activated by cytokines and other stimuli, leading to the upregulation of cell cycle proteins and subsequently promoting proliferation. The ERK pathway inhibits cell apoptosis, while the p38 pathway promotes cell apoptosis. Activated p38 signaling contributes to mitochondrial dysfunction and also affects inflammation by inducing the secretion of inflammatory factors. ASK1 activates p38 and JNK, thereby stimulating PAF activation, migration, and proliferation. Paeoniflorin, and 3PO alleviate PH by inhibiting ERK and its related pathways, paeoniflorin by inhibiting p38 and its related pathways, and GS-444217 alleviate PH by inhibiting ASK1/JNK/p38 axis. PASMC pulmonary artery smooth muscle cell, PAEC pulmonary artery endothelial cell, PAF pulmonary artery fibroblast, Δψm mitochondrial membrane potential, ERK extracellular signal-regulated kinase, JNK c-Jun N terminal kinase, PPARγ peroxisome proliferator-activated receptor γ, PFKFB3 6-phosphofructo-2-kinase/fructose-2,6-biphosphatase 3, PDGF platelet-derived growth factor, ET-1 endothelin-1, PCNA proliferating cell nuclear antigen, 5-HT 5-hydroxytryptamine, EETs epoxyeicosatrienoic acids, Ano1 Anoctamin-1, NPR-C atrial natriuretic peptide clearance receptor, VEGF vascular endothelial growth factor, FGF2 fibroblast growth factor 2, ASK1 apoptosis signal-regulating kinase 1, ROS reactive oxygen species, MK2 mitogen-activated protein kinase -activated protein kinase 2, Elk-1 ETS-like transcription factor, IL interleukin, Egr-1 early growth response protein 1, Bcl-2 B-cell lymphoma 2, Bax Bcl-2 associated X, MSK1 mitogen and stress-activated kinase 1, DUSP1 dual specificity phosphatase-1, SphK1 sphingosine kinase 1, Caspase cysteinyl aspartate specific proteinase, miR microRNA, 3PO 3-(4-(trifluoromethyl phenyl)-1H-pyrazole. b PI3K/Akt signaling pathway and targeted therapy in PH. CTRP9 downregulation reduces PI3K/Akt in PAECs, causing apoptosis, inflammation (ET-1, MMP-2), and dysfunction. In late PH, miR-371b-5p/PTEN downregulation activates PI3K/Akt, promoting proliferation and oxidative stress (eNOS/NO) in PAECs. BMP4-induced activation of BMPR2/PI3K/Akt in PASMCs activates PI3K/Akt in PASMCs. PI3K/Akt activation in PH drives inflammation (NF-κB) and proliferation (Smad1/5/8, FOXO3a, Cyclin A) in PAECs and PASMCs. Inhibitors like Nobiletin and Resveratrol mitigate PH, while agent like Genistein counteract early PH. PI3K phosphoinositide 3-kinase, Akt protein kinase B, CTRP9 C1q/TNF-related protein 9, eNOS endothelial nitric oxide synthase, MMP-2 matrix metalloproteinase-2, BMP4 bone morphogenetic protein 4, BMPR2 bone morphogenetic protein receptor type 2, PTEN phosphatase and tensin homolog, NF-κB nuclear factor kappa B, ECM extracellular matrix, MCT monocrotaline, IPAH idiopathic pulmonary arterial hypertension, CircDiaph3 circular RNA diaphanous-related formin 3, IGFIR insulin-like growth factor 1 receptor, miR microRNA
Paper: Signaling pathways and targeted therapy for pulmonary hypertension. Joseph Adu-Amankwaah, et al. Signal Transduct Target Ther. 2025;10(NA). PMC12209467, F4
Pathway figure: MAPK and PI3K/Akt signaling pathways in PH
